Reaction: Thiamin <-> Thiamin (SABIO-RK)

Homo sapiens: enzyme, SLC22A2 (O15244). Source: OCT1 is a high-capacity thiamine transporter that regulates hepatic steatosis and is a target of metformin (PMID 24961373).
  - Thiamin => Thiamin; tissue liver
  - Thiamin => Thiamin; tissue liver; inhibited by Metformin
  - Thiamin => Thiamin; tissue liver; inhibited by Phenformin
Homo sapiens: enzyme, SLC22A1 (O15245). Source: OCT1 is a high-capacity thiamine transporter that regulates hepatic steatosis and is a target of metformin (PMID 24961373).
  - Thiamin => Thiamin; tissue liver
  - Thiamin => Thiamin; tissue liver; inhibited by Metformin
  - Thiamin => Thiamin; tissue liver; inhibited by Phenformin
Homo sapiens: enzyme, SLC22A1 (O15245). Source: Amino acids in transmembrane helix 1 confer major functional differences between human and mouse orthologs of the polyspecific membrane transporter OCT1 (PMID 35469921).
  - Thiamin => Thiamin
Homo sapiens: enzyme, SLC19A2 (O60779). Source: Cellular and molecular aspects of thiamin uptake by human liver cells: studies with cultured HepG2 cells (PMID 12488043).
  - Thiamin => Thiamin; tissue Hep-G2 cell; rate law Michaelis-Menten; pH 7.4, 37 °C; Km(Thiamin) 7.7e-06 ± 1.6e-06 M, concentration(Thiamin) 5e-08 to 2e-05 M, Vmax 3.217e-11 ± 3.333e-12 mol s^-1 g^-1
Homo sapiens: enzyme, SLC47A1 (Q96FL8). Source: OCT1 is a high-capacity thiamine transporter that regulates hepatic steatosis and is a target of metformin (PMID 24961373).
  - Thiamin => Thiamin; tissue liver
Mus musculus: enzyme, Slc22a1 (O08966). Source: OCT1 is a high-capacity thiamine transporter that regulates hepatic steatosis and is a target of metformin (PMID 24961373).
  - Thiamin => Thiamin; tissue liver
Mus musculus: enzyme, Slc22a1 (O08966). Source: Amino acids in transmembrane helix 1 confer major functional differences between human and mouse orthologs of the polyspecific membrane transporter OCT1 (PMID 35469921).
  - Thiamin => Thiamin
Mus musculus: enzyme, Slc19a2 (Q9EQN9). Source: OCT1 is a high-capacity thiamine transporter that regulates hepatic steatosis and is a target of metformin (PMID 24961373).
  - Thiamin => Thiamin; tissue liver